Ro 31-8425
Mus musculus, Comparative Toxicogenomics Database, MeSH C071924

Interactions in context:
- Ro 31-8425 inhibits the reaction [Lipopolysaccharides results in increased expression of TNF protein] (PMID 22102721)
